Organism: Mus musculus
Source: PhosphoSitePlus regulatory sites

Modified sites with a known effect (1):
- T94 phosphorylation: SSTDGSCtVRWENKT | domain Tctex-1 | function: activity, induced; molecular association, regulation; intracellular localization | process: cell cycle regulation; cell growth, induced; cell differentiation, induced; cytoskeletal reorganization | protein binding: ARHGEF2 (induced); DYNC1I1 (disrupted) | note: ciliary resorption; T94 phosphorylation promotes proliferation of neural progenitors through modulation of ciliary resorption and G1 length. | PMID 22405273; 23954591

Protein: Dynlt1
Protein type: Microtubule-binding; Motility/polarity/chemotaxis; Motor
UniProt: P51807
